An enzyme

Reaction:
leukotriene C4 = leukotriene A4 + glutathione

Reactions in KEGG:
Leukotriene A4 + Glutathione <=> Leukotriene C4 (R03059)

Substrates:
leukotriene C4

Products:
leukotriene A4; glutathione

Pathways:
Arachidonic acid metabolism (map00590)
Metabolic pathways (map01100)

Name of this enzyme: leukotriene-C4 synthase
EC 4.4.1.20
Class: Lyases > Carbon-sulfur lyases > Carbon-sulfur lyases (only sub-subclass identified to date)
Systematic name: leukotriene-C4 glutathione-lyase (leukotriene-A4-forming)
Also called: leukotriene C4 synthetase; LTC4 synthase; LTC4 synthetase; leukotriene A4:glutathione S-leukotrienyltransferase; (7E,9E,11Z,14Z)-(5S,6R)-5,6-epoxyicosa-7,9,11,14-tetraenoate:glutathione leukotriene-transferase (epoxide-ring-opening); (7E,9E,11Z,14Z)-(5S,6R)-6-(glutathion-S-yl)-5-hydroxyicosa-7,9,11,14-tetraenoate glutathione-lyase (epoxide-forming)

Comment:
The reaction proceeds in the direction of addition. Not identical with EC 2.5.1.18, glutathione transferase.

Orthologs:
leukotriene-C4 synthase (LTC4S, K00807): human LTC4S

History:
EC 4.4.1.20 created 1989 as EC 2.5.1.37, transferred 2004 to EC 4.4.1.20

References:
Bach MK et al. Solubilization and characterization of the leukotriene C4 synthetase of rat basophil leukemia cells: a novel, particulate glutathione S-transferase. Arch Biochem Biophys 230:455-65 (1984) PMID:6324687
Shimizu T. Enzymes functional in the syntheses of leukotrienes and related compounds. Int J Biochem 20:661-6 (1988) PMID:2846379
Lam BK and Austen KF. Leukotriene C4 synthase: a pivotal enzyme in cellular biosynthesis of the cysteinyl leukotrienes. Prostaglandins Other Lipid Mediat 68-69:511-20 (2002) PMID:12432940
Christmas P et al. Membrane localization and topology of leukotriene C4 synthase. J Biol Chem 277:28902-8 (2002) PMID:12023288
